GSE1 (KIAA0182)
Signalling relations curated in SPIKE. Organism: Homo sapiens.

- Upstream: CREB1 activates (+) GSE1 by transcription regulation. CREB1 TF target genes [Sherman 2010, PMID 20864035]
- Interacts with: RBPMS (Y2H) [PMID 16189514]; CEP63 (Y2H) [PMID 17145710]; CDC5L (Y2H) [PMID 17043677, 17145710]; XRCC6 (Y2H) [PMID 16169070, 17145710]